Increased, circulating estrogen levels leads to Estradiol availability, increased
Key event relationship 3439, AOP-Wiki
Upstream event: Increased, circulating estrogen levels
Downstream event: Estradiol availability, increased

Part of:
- Aromatase induction leading to estrogen receptor alpha activation via increased estradiol (AOP 561)